RHEA:21564: acetyl-CoA C-acyltransferase

Enzyme classification: EC 2.3.1.16, acetyl-CoA C-acyltransferase
Equation: an acyl-CoA + acetyl-CoA = a 3-oxoacyl-CoA + CoA
Participants:
- an acyl-CoA [acyl-CoA(4−)]: CHEBI:58342; formula C22H31N7O17P3SR, charge -4; SMILES [1*]C(=O)SCCNC(=O)CCNC(=O)[C@H](O)C(C)(C)COP(=O)([O-])OP(=O)([O-])OC[C@H]1O[C@@H](n2cnc3c(N)ncnc32)[C@H](O)[C@@H]1OP(=O)([O-])[O-]
- acetyl-CoA [acetyl-CoA(4−)]: CHEBI:57288; formula C23H34N7O17P3S, charge -4; SMILES CC(=O)SCCNC(=O)CCNC(=O)[C@H](O)C(C)(C)COP(=O)([O-])OP(=O)([O-])OC[C@H]1O[C@@H](n2cnc3c(N)ncnc32)[C@H](O)[C@@H]1OP(=O)([O-])[O-]
- a 3-oxoacyl-CoA [3-oxoacyl-CoA(4−)]: CHEBI:90726; formula C24H33N7O18P3SR, charge -4; SMILES *C(=O)CC(=O)SCCNC(=O)CCNC(=O)[C@H](O)C(C)(C)COP(=O)([O-])OP(=O)([O-])OC[C@H]1O[C@@H](n2cnc3c(N)ncnc32)[C@H](O)[C@@H]1OP(=O)([O-])[O-]
- CoA [coenzyme A(4−)]: CHEBI:57287; formula C21H32N7O16P3S, charge -4; SMILES CC(C)(COP(=O)([O-])OP(=O)([O-])OC[C@H]1O[C@@H](n2cnc3c(N)ncnc32)[C@H](O)[C@@H]1OP(=O)([O-])[O-])[C@@H](O)C(=O)NCCC(=O)NCCS
Reaction SMILES (left to right): [1*]C(=O)SCCNC(=O)CCNC(=O)[C@H](O)C(C)(C)COP(=O)([O-])OP(=O)([O-])OC[C@H]1O[C@@H](N2C=NC3=C2N=CN=C3N)[C@H](O)[C@@H]1OP(=O)([O-])[O-].CC(=O)SCCNC(=O)CCNC(=O)[C@H](O)C(C)(C)COP(=O)([O-])OP(=O)([O-])OC[C@H]1O[C@@H](N2C=NC3=C2N=CN=C3N)[C@H](O)[C@@H]1OP(=O)([O-])[O-]>>*C(=O)CC(=O)SCCNC(=O)CCNC(=O)[C@H](O)C(C)(C)COP(=O)([O-])OP(=O)([O-])OC[C@H]1O[C@@H](N2C=NC3=C2N=CN=C3N)[C@H](O)[C@@H]1OP(=O)([O-])[O-].CC(C)(COP(=O)([O-])OP(=O)([O-])OC[C@H]1O[C@@H](N2C=NC3=C2N=CN=C3N)[C@H](O)[C@@H]1OP(=O)([O-])[O-])[C@@H](O)C(=O)NCCC(=O)NCCS
Status: approved, chemically balanced.
Gene Ontology function: GO:0003988 acetyl-CoA C-acyltransferase activity
Cross-references: EcoCyc KETOACYLCOATHIOL-RXN; MetaCyc KETOACYLCOATHIOL-RXN; MetaCyc RXN-20153; KEGG R00391
General form of 8 reaction(s):
- succinyl-CoA + acetyl-CoA = 3-oxoadipyl-CoA + CoA (RHEA:19481)
- 2,3-didehydroadipoyl-CoA + acetyl-CoA = 3-oxo-5,6-didehydrosuberyl-CoA + CoA (RHEA:34799)
- 3-oxochol-4-en-22-oyl-CoA + acetyl-CoA = 3,22-dioxochol-4-en-24-oyl-CoA + CoA (RHEA:46312)
- (2E,6E)-8-(4-hydroxy-6-methoxy-7-methyl-3-oxo-1,3-dihydro-2-benzofuran-5-yl)-2,6-dimethylocta-2,6-dienoyl-CoA + acetyl-CoA = (4E,8E)-10-(4-hydroxy-6-methoxy-7-methyl-3-oxo-1,3-dihydro-2-benzofuran-5-yl)-3-oxo-4,8-dimethyldeca-4,8-dienoyl-CoA + CoA (RHEA:67224)
- a very long-chain fatty acyl-CoA + acetyl-CoA = a very-long-chain 3-oxoacyl-CoA + CoA (RHEA:78895)
- a long-chain fatty acyl-CoA + acetyl-CoA = a long-chain 3-oxo-fatty acyl-CoA + CoA (RHEA:78899)
- a medium-chain fatty acyl-CoA + acetyl-CoA = a medium-chain 3-oxoacyl-CoA + CoA (RHEA:78903)
- a short-chain fatty acyl-CoA + acetyl-CoA = a short-chain 3-oxoacyl-CoA + CoA (RHEA:78907)

Enzymes curated in Swiss-Prot (228 proteins, 150 organisms):
- Arabidopsis thaliana (Mouse-ear cress): PED1, 3-ketoacyl-CoA thiolase 2, peroxisomal (Q56WD9; physiological direction left-to-right; experimental; PMID:11696182); KAT5, 3-ketoacyl-CoA thiolase 5, peroxisomal (Q570C8); KAT1, 3-ketoacyl-CoA thiolase 1, peroxisomal (Q8LF48)
- Cupriavidus necator (strain ATCC 17699 / DSM 428 / KCTC 22496 / NCIMB 10442 / H16 / Stanier 337) (Ralstonia eutropha): bktB, Beta-ketothiolase BktB (Q0KBP1; experimental; PMID:9555876)
- Escherichia coli (strain K12): fadA, 3-ketoacyl-CoA thiolase FadA (P21151; physiological direction right-to-left; experimental; PMID:8454629); fadI, 3-ketoacyl-CoA thiolase FadI (P76503; experimental; PMID:12270828)
- Homo sapiens (Human): ACAA1, 3-ketoacyl-CoA thiolase, peroxisomal (P09110; physiological direction right-to-left; curator inference; PMID:11734571, PMID:2882519); SCP2, Sterol carrier protein 2 (P22307; physiological direction right-to-left; by similarity); ACAA2, 3-ketoacyl-CoA thiolase, mitochondrial (P42765; physiological direction left-to-right and right-to-left; experimental; PMID:25478839); HADHB, Trifunctional enzyme subunit beta, mitochondrial (P55084; physiological direction right-to-left; experimental; PMID:7958339, PMID:8135828, PMID:8163672, PMID:8651282)
- Mycobacterium tuberculosis (strain ATCC 25618 / H37Rv): fadA5, Steroid 3-ketoacyl-CoA thiolase (I6XHI4; experimental; PMID:19822655, PMID:25482540); fadA6, Steroid 3-ketoacyl-CoA thiolase FadA6 (I6XHJ3; physiological direction right-to-left; curator inference; PMID:28377529)
- Petunia hybrida (Petunia): KAT1, 3-ketoacyl CoA thiolase 1, peroxisomal (C8YNG6; experimental; PMID:19659733)
- Rattus norvegicus (Rat): Acaa1b, 3-ketoacyl-CoA thiolase B, peroxisomal (P07871; physiological direction right-to-left; experimental; PMID:10064897, PMID:2882519); Scp2, Sterol carrier protein 2 (P11915; physiological direction right-to-left; experimental; PMID:9325339, PMID:8063752); Acaa2, 3-ketoacyl-CoA thiolase, mitochondrial (P13437; physiological direction left-to-right and right-to-left; experimental; PMID:16476568); Acaa1a, 3-ketoacyl-CoA thiolase A, peroxisomal (P21775; physiological direction right-to-left; experimental; PMID:9325339); Hadhb, Trifunctional enzyme subunit beta, mitochondrial (Q60587; physiological direction right-to-left; by similarity)
- Acinetobacter baumannii (strain AB0057): fadA, 3-ketoacyl-CoA thiolase (B7I3P0; by sequence model)
- Acinetobacter baumannii (strain AB307-0294): fadA, 3-ketoacyl-CoA thiolase (B7H1I1; by sequence model)
- Acinetobacter baumannii (strain ACICU): fadA, 3-ketoacyl-CoA thiolase (B2I2J8; by sequence model)
- Acinetobacter baumannii (strain ATCC 17978 / DSM 105126 / CIP 53.77 / LMG 1025 / NCDC KC755 / 5377): fadA, 3-ketoacyl-CoA thiolase (A3M1H9; by sequence model)
- Acinetobacter baumannii (strain AYE): fadA, 3-ketoacyl-CoA thiolase (B0VE46; by sequence model)
- Acinetobacter baumannii (strain SDF): fadA, 3-ketoacyl-CoA thiolase (B0VLX5; by sequence model)
- Acinetobacter baylyi (strain ATCC 33305 / BD413 / ADP1): fadA, 3-ketoacyl-CoA thiolase (Q6FF69; by sequence model)
- Aeromonas hydrophila subsp. hydrophila (strain ATCC 7966 / DSM 30187 / BCRC 13018 / CCUG 14551 / JCM 1027 / KCTC 2358 / NCIMB 9240 / NCTC 8049): fadA, 3-ketoacyl-CoA thiolase (A0KEL0; by sequence model); fadI, 3-ketoacyl-CoA thiolase (A0KK76; by sequence model)
- Aeromonas salmonicida (strain A449): fadI, 3-ketoacyl-CoA thiolase (A4SMT9; by sequence model); fadA, 3-ketoacyl-CoA thiolase (A4STF3; by sequence model)
- Alcanivorax borkumensis (strain ATCC 700651 / DSM 11573 / NCIMB 13689 / SK2): fadA, 3-ketoacyl-CoA thiolase (Q0VNZ7; by sequence model)
- Aliivibrio fischeri (strain ATCC 700601 / ES114) (Vibrio fischeri): fadI, 3-ketoacyl-CoA thiolase (Q5E3U0; by sequence model); fadA, 3-ketoacyl-CoA thiolase (Q5E8X7; by sequence model)
- Aliivibrio fischeri (strain MJ11) (Vibrio fischeri): fadA, 3-ketoacyl-CoA thiolase (B5FEW7; by sequence model); fadI, 3-ketoacyl-CoA thiolase (B5FGB5; by sequence model)
- Aliivibrio salmonicida (strain LFI1238) (Vibrio salmonicida (strain LFI1238)): fadA, 3-ketoacyl-CoA thiolase (B6EGU1; by sequence model)
- Alteromonas mediterranea (strain DSM 17117 / CIP 110805 / LMG 28347 / Deep ecotype): fadI, 3-ketoacyl-CoA thiolase (B4RTU9; by sequence model)
- Bacillus subtilis (strain 168): fadA, 3-ketoacyl-CoA thiolase (O32177)
- Bos taurus (Bovine): HADHB, Trifunctional enzyme subunit beta, mitochondrial (O46629; physiological direction right-to-left; by similarity); SCP2, Sterol carrier protein 2 (P07857; physiological direction right-to-left; by similarity); ACAA2, 3-ketoacyl-CoA thiolase, mitochondrial (Q3T0R7; physiological direction left-to-right and right-to-left; by similarity)
- Caenorhabditis elegans: hadb-1, Probable 3-ketoacyl-CoA thiolase (P34255; by similarity)
- Candida tropicalis (Yeast): 3-ketoacyl-CoA thiolase A, peroxisomal (P33290); 3-ketoacyl-CoA thiolase B, peroxisomal (P33291)
- Chromohalobacter israelensis (strain ATCC BAA-138 / DSM 3043 / CIP 106854 / NCIMB 13768 / 1H11) (Chromohalobacter salexigens): fadA, 3-ketoacyl-CoA thiolase (Q1QUW9; by sequence model)
- Citrobacter koseri (strain ATCC BAA-895 / CDC 4225-83 / SGSC4696): fadA, 3-ketoacyl-CoA thiolase (A8ACZ3; by sequence model); fadI, 3-ketoacyl-CoA thiolase (A8ADP1; by sequence model)
- Colwellia psychrerythraea (strain 34H / ATCC BAA-681) (Vibrio psychroerythus): fadI, 3-ketoacyl-CoA thiolase (Q47ZB6; by sequence model); fadA, 3-ketoacyl-CoA thiolase (Q489W4; by sequence model)
- Cronobacter sakazakii (strain ATCC BAA-894) (Enterobacter sakazakii): fadI, 3-ketoacyl-CoA thiolase (A7MH80; by sequence model); fadA, 3-ketoacyl-CoA thiolase (A7MQM5; by sequence model)
- Drechslerella dactyloides (Nematode-trapping fungus) (Arthrobotrys dactyloides): Dda_7173, 3-ketoacyl-CoA thiolase Dda_7173 (A0AAD6ITA8; by similarity); Dda_1334, 3-ketoacyl-CoA thiolase Dda_1334 (A0AAD6NLP7; by similarity)
- Ectopseudomonas mendocina (strain ymp) (Pseudomonas mendocina): fadA, 3-ketoacyl-CoA thiolase (A4XSM9; by sequence model)
- Ectopseudomonas oleovorans (Pseudomonas oleovorans): fadA, 3-ketoacyl-CoA thiolase (Q93Q11; by sequence model)
- Encephalitozoon cuniculi (strain GB-M1) (Microsporidian parasite): FOX3, 3-ketoacyl-CoA thiolase, peroxisomal (Q8SVA6)
- Enterobacter cloacae: fadA, 3-ketoacyl-CoA thiolase (Q9F0Y6; by sequence model)
- Enterobacter sp. (strain 638): fadI, 3-ketoacyl-CoA thiolase (A4WCW7; by sequence model); fadA, 3-ketoacyl-CoA thiolase (A4WFX5; by sequence model)
- Erwinia tasmaniensis (strain DSM 17950 / CFBP 7177 / CIP 109463 / NCPPB 4357 / Et1/99): fadA, 3-ketoacyl-CoA thiolase (B2VFE0; by sequence model); fadI, 3-ketoacyl-CoA thiolase (B2VJ10; by sequence model)
- Escherichia coli (strain 55989 / EAEC): fadI, 3-ketoacyl-CoA thiolase (B7LBJ6; by sequence model)
- Escherichia coli (strain ATCC 8739 / DSM 1576 / NBRC 3972 / NCIMB 8545 / WDCM 00012 / Crooks): fadI, 3-ketoacyl-CoA thiolase (B1IXA4; by sequence model)
- Escherichia coli (strain K12 / DH10B): fadI, 3-ketoacyl-CoA thiolase (B1X9L5; by sequence model)
- Escherichia coli (strain K12 / MC4100 / BW2952): fadI, 3-ketoacyl-CoA thiolase (C4ZVN3; by sequence model)
- Escherichia coli (strain SE11): fadI, 3-ketoacyl-CoA thiolase (B6I6Q5; by sequence model)
- Escherichia coli (strain SMS-3-5 / SECEC): fadI, 3-ketoacyl-CoA thiolase (B1LME8; by sequence model)
- Escherichia coli (strain UTI89 / UPEC): fadA, 3-ketoacyl-CoA thiolase (Q1R467; by sequence model); fadI, 3-ketoacyl-CoA thiolase (Q1R971; by sequence model)
- Escherichia coli O127:H6 (strain E2348/69 / EPEC): fadI, 3-ketoacyl-CoA thiolase (B7UFZ9; by sequence model)
- Escherichia coli O139:H28 (strain E24377A / ETEC): fadI, 3-ketoacyl-CoA thiolase (A7ZPF9; by sequence model); fadA, 3-ketoacyl-CoA thiolase (A7ZU50; by sequence model)
- Escherichia coli O157:H7: fadA, 3-ketoacyl-CoA thiolase (Q8X8J4; by sequence model); fadI, 3-ketoacyl-CoA thiolase (Q8XCN9; by sequence model)
- Escherichia coli O157:H7 (strain EC4115 / EHEC): fadI, 3-ketoacyl-CoA thiolase (B5YXY5; by sequence model)
- Escherichia coli O17:K52:H18 (strain UMN026 / ExPEC): fadI, 3-ketoacyl-CoA thiolase (B7N5V3; by sequence model)
- Escherichia coli O1:K1 / APEC: fadI, 3-ketoacyl-CoA thiolase (A1ADI9; by sequence model); fadA, 3-ketoacyl-CoA thiolase (A1AI32; by sequence model)
- Escherichia coli O45:K1 (strain S88 / ExPEC): fadI, 3-ketoacyl-CoA thiolase (B7MGV8; by sequence model)
- Escherichia coli O6:H1 (strain CFT073 / ATCC 700928 / UPEC): fadA, 3-ketoacyl-CoA thiolase (Q8FBI3; by sequence model); fadI, 3-ketoacyl-CoA thiolase (Q8FFG3; by sequence model)
- Escherichia coli O6:K15:H31 (strain 536 / UPEC): fadA, 3-ketoacyl-CoA thiolase (Q0TAL1; by sequence model); fadI, 3-ketoacyl-CoA thiolase (Q0TFA5; by sequence model)
- Escherichia coli O7:K1 (strain IAI39 / ExPEC): fadI, 3-ketoacyl-CoA thiolase (B7NP25; by sequence model)
- Escherichia coli O8 (strain IAI1): fadI, 3-ketoacyl-CoA thiolase (B7M6M3; by sequence model)
- Escherichia coli O81 (strain ED1a): fadI, 3-ketoacyl-CoA thiolase (B7MY17; by sequence model)
- Escherichia coli O9:H4 (strain HS): fadI, 3-ketoacyl-CoA thiolase (A8A2L1; by sequence model); fadA, 3-ketoacyl-CoA thiolase (A8A6V0; by sequence model)
- Escherichia fergusonii (strain ATCC 35469 / DSM 13698 / CCUG 18766 / IAM 14443 / JCM 21226 / LMG 7866 / NBRC 102419 / NCTC 12128 / CDC 0568-73): fadI, 3-ketoacyl-CoA thiolase (B7LLC9; by sequence model); fadA, 3-ketoacyl-CoA thiolase (B7LTZ0; by sequence model)
- Gallus gallus (Chicken): SCP2, Sterol carrier protein 2 (Q07598; physiological direction right-to-left; by similarity)
- Hahella chejuensis (strain KCTC 2396): fadA, 3-ketoacyl-CoA thiolase (Q2SD23; by sequence model)
- Idiomarina loihiensis (strain ATCC BAA-735 / DSM 15497 / L2-TR): fadA, 3-ketoacyl-CoA thiolase (Q5QXH8; by sequence model); fadI, 3-ketoacyl-CoA thiolase (Q5QXN5; by sequence model)
- Klebsiella pneumoniae subsp. pneumoniae (strain ATCC 700721 / MGH 78578): fadI, 3-ketoacyl-CoA thiolase (A6TC20; by sequence model); fadA, 3-ketoacyl-CoA thiolase (A6TGM3; by sequence model)
- Klebsiella variicola (strain 342) (Klebsiella pneumoniae): fadI, 3-ketoacyl-CoA thiolase (B5XVW1; by sequence model)
- Macaca fascicularis (Crab-eating macaque) (Cynomolgus monkey): HADHB, Trifunctional enzyme subunit beta, mitochondrial (Q8HXX4; physiological direction right-to-left; by similarity)
- Marinobacter nauticus (strain ATCC 700491 / DSM 11845 / VT8) (Marinobacter aquaeolei): fadA, 3-ketoacyl-CoA thiolase (A1TZR8; by sequence model)
- Marinomonas sp. (strain MWYL1): fadA, 3-ketoacyl-CoA thiolase (A6VVM8; by sequence model)
- Mus musculus (Mouse): Scp2, Sterol carrier protein 2 (P32020; physiological direction right-to-left; by similarity); Acaa2, 3-ketoacyl-CoA thiolase, mitochondrial (Q8BWT1; physiological direction left-to-right and right-to-left; by similarity); Acaa1b, 3-ketoacyl-CoA thiolase B, peroxisomal (Q8VCH0; physiological direction right-to-left; curator inference; PMID:15043762); Acaa1a, 3-ketoacyl-CoA thiolase A, peroxisomal (Q921H8; physiological direction right-to-left; curator inference; PMID:15043762); Hadhb, Trifunctional enzyme subunit beta, mitochondrial (Q99JY0; physiological direction right-to-left; by similarity)
- Oryctolagus cuniculus (Rabbit): SCP2, Sterol carrier protein 2 (O62742; physiological direction right-to-left; by similarity)
- Pan troglodytes (Chimpanzee): HADHB, Trifunctional enzyme subunit beta, mitochondrial (Q5R1W7; physiological direction right-to-left; by similarity)
- Pectobacterium atrosepticum (strain SCRI 1043 / ATCC BAA-672) (Erwinia carotovora subsp. atroseptica): fadI, 3-ketoacyl-CoA thiolase (Q6D2L6; by sequence model); fadA, 3-ketoacyl-CoA thiolase (Q6DAP6; by sequence model)
- Pectobacterium carotovorum subsp. carotovorum (strain PC1): fadI, 3-ketoacyl-CoA thiolase (C6DAL8; by sequence model); fadA, 3-ketoacyl-CoA thiolase (C6DI66; by sequence model)
- Photobacterium profundum (strain SS9): fadI, 3-ketoacyl-CoA thiolase (Q6LTK4; by sequence model); fadA, 3-ketoacyl-CoA thiolase (Q6LW07; by sequence model)
- Photorhabdus laumondii subsp. laumondii (strain DSM 15139 / CIP 105565 / TT01) (Photorhabdus luminescens subsp. laumondii): fadA, 3-ketoacyl-CoA thiolase (Q7MZ91; by sequence model); fadI, 3-ketoacyl-CoA thiolase (Q7N287; by sequence model)
- Pongo abelii (Sumatran orangutan) (Pongo pygmaeus abelii): ACAA2, 3-ketoacyl-CoA thiolase, mitochondrial (Q5RES5; physiological direction left-to-right and right-to-left; by similarity)
- Pseudoalteromonas atlantica (strain T6c / ATCC BAA-1087): fadI, 3-ketoacyl-CoA thiolase (Q15VA3; by sequence model); fadA, 3-ketoacyl-CoA thiolase (Q15ZF4; by sequence model)
- Pseudoalteromonas translucida (strain TAC 125): fadI, 3-ketoacyl-CoA thiolase (Q3IEE3; by sequence model); fadA, 3-ketoacyl-CoA thiolase (Q3IJ24; by sequence model)
- Pseudomonas aeruginosa (strain ATCC 15692 / DSM 22644 / CIP 104116 / JCM 14847 / LMG 12228 / 1C / PRS 101 / PAO1): fadA, 3-ketoacyl-CoA thiolase (Q9HZJ3; by sequence model)
- Pseudomonas aeruginosa (strain UCBPP-PA14): fadA, 3-ketoacyl-CoA thiolase (Q02PH7; by sequence model)
- Pseudomonas entomophila (strain DSM 28517 / CCUG 61470 / CECT 7985 / L48): fadA, 3-ketoacyl-CoA thiolase (Q1I7D5; by sequence model)
- Pseudomonas fluorescens (strain ATCC BAA-477 / NRRL B-23932 / Pf-5): fadA, 3-ketoacyl-CoA thiolase (Q4KFC3; by sequence model)
- Pseudomonas fluorescens (strain Pf0-1): fadA, 3-ketoacyl-CoA thiolase (Q3K9D9; by sequence model)
- Pseudomonas fragi: fadA, 3-ketoacyl-CoA thiolase (P28790; by sequence model)
- Pseudomonas paraeruginosa (strain DSM 24068 / PA7) (Pseudomonas aeruginosa (strain PA7)): fadA, 3-ketoacyl-CoA thiolase (A6V383; by sequence model)
- Pseudomonas putida (Arthrobacter siderocapsulatus): fadA, 3-ketoacyl-CoA thiolase (Q9R9W0; by sequence model)
- Pseudomonas putida (strain ATCC 47054 / DSM 6125 / CFBP 8728 / NCIMB 11950 / KT2440): fadA, 3-ketoacyl-CoA thiolase (Q88L01; by sequence model)
- Pseudomonas putida (strain ATCC 700007 / DSM 6899 / JCM 31910 / BCRC 17059 / LMG 24140 / F1): fadA, 3-ketoacyl-CoA thiolase (A5W6G9; by sequence model)
- Pseudomonas savastanoi pv. phaseolicola (strain 1448A / Race 6) (Pseudomonas syringae pv. phaseolicola (strain 1448A / Race 6)): fadA, 3-ketoacyl-CoA thiolase (Q48GW4; by sequence model)
- Pseudomonas syringae pv. syringae (strain B728a): fadA, 3-ketoacyl-CoA thiolase (Q4ZRA1; by sequence model)
- Pseudomonas syringae pv. tomato (strain ATCC BAA-871 / DC3000): fadA, 3-ketoacyl-CoA thiolase (Q87ZB3; by sequence model)
- Psychrobacter arcticus (strain DSM 17307 / VKM B-2377 / 273-4): fadA, 3-ketoacyl-CoA thiolase (Q4FQC7; by sequence model)
- Psychrobacter cryohalolentis (strain ATCC BAA-1226 / DSM 17306 / VKM B-2378 / K5): fadA, 3-ketoacyl-CoA thiolase (Q1Q8K0; by sequence model)
- Psychrobacter sp. (strain PRwf-1): fadA, 3-ketoacyl-CoA thiolase (A5WH98; by sequence model)
- Saccharomyces cerevisiae (strain ATCC 204508 / S288c) (Baker's yeast): POT1, 3-ketoacyl-CoA thiolase, peroxisomal (P27796; curator inference; PMID:7754706)
- Saccharophagus degradans (strain 2-40 / ATCC 43961 / DSM 17024): fadA, 3-ketoacyl-CoA thiolase (Q21KB1; by sequence model)
- Salmonella agona (strain SL483): fadI, 3-ketoacyl-CoA thiolase (B5EZS0; by sequence model)
- Salmonella arizonae (strain ATCC BAA-731 / CDC346-86 / RSK2980): fadI, 3-ketoacyl-CoA thiolase (A9MJ36; by sequence model)
- Salmonella choleraesuis (strain SC-B67): fadA, 3-ketoacyl-CoA thiolase (Q57HM7; by sequence model); fadI, 3-ketoacyl-CoA thiolase (Q57LW5; by sequence model)
- Salmonella dublin (strain CT_02021853): fadI, 3-ketoacyl-CoA thiolase (B5FPN2; by sequence model)
- Salmonella enteritidis PT4 (strain P125109): fadI, 3-ketoacyl-CoA thiolase (B5R3S0; by sequence model)
- Salmonella heidelberg (strain SL476): fadI, 3-ketoacyl-CoA thiolase (B4TCA9; by sequence model)
- Salmonella newport (strain SL254): fadI, 3-ketoacyl-CoA thiolase (B4SZR1; by sequence model)
- Salmonella paratyphi A (strain AKU_12601): fadI, 3-ketoacyl-CoA thiolase (B5BBA0; by sequence model)
- Salmonella paratyphi A (strain ATCC 9150 / SARB42): fadI, 3-ketoacyl-CoA thiolase (Q5PCX7; by sequence model); fadA, 3-ketoacyl-CoA thiolase (Q5PKQ3; by sequence model)
- Salmonella paratyphi B (strain ATCC BAA-1250 / SPB7): fadI, 3-ketoacyl-CoA thiolase (A9N452; by sequence model)
- Salmonella paratyphi C (strain RKS4594): fadI, 3-ketoacyl-CoA thiolase (C0PZX5; by sequence model)
- Salmonella schwarzengrund (strain CVM19633): fadI, 3-ketoacyl-CoA thiolase (B4TQC3; by sequence model)
- Salmonella typhi: fadA, 3-ketoacyl-CoA thiolase (P0A2H8; by sequence model); fadI, 3-ketoacyl-CoA thiolase (Q8Z4Y9; by sequence model)
- Salmonella typhimurium (strain LT2 / SGSC1412 / ATCC 700720): fadA, 3-ketoacyl-CoA thiolase (P0A2H7; by sequence model); fadI, 3-ketoacyl-CoA thiolase (Q8ZNA6; by sequence model)
- Serratia proteamaculans (strain 568): fadA, 3-ketoacyl-CoA thiolase (A8G8D0; by sequence model); fadI, 3-ketoacyl-CoA thiolase (A8GH87; by sequence model)
- Shewanella amazonensis (strain ATCC BAA-1098 / SB2B): fadA, 3-ketoacyl-CoA thiolase (A1S1I7; by sequence model); fadI, 3-ketoacyl-CoA thiolase (A1S7L7; by sequence model)
- Shewanella baltica (strain OS155 / ATCC BAA-1091): fadA, 3-ketoacyl-CoA thiolase (A3CYJ3; by sequence model); fadI, 3-ketoacyl-CoA thiolase (A3D685; by sequence model)
- Shewanella baltica (strain OS185): fadA, 3-ketoacyl-CoA thiolase (A6WH99; by sequence model); fadI, 3-ketoacyl-CoA thiolase (A6WQ26; by sequence model)
- Shewanella baltica (strain OS195): fadI, 3-ketoacyl-CoA thiolase (A9KTW7; by sequence model)
- Shewanella baltica (strain OS223): fadI, 3-ketoacyl-CoA thiolase (B8EE97; by sequence model)
- Shewanella denitrificans (strain OS217 / ATCC BAA-1090 / DSM 15013): fadI, 3-ketoacyl-CoA thiolase (Q12P12; by sequence model); fadA, 3-ketoacyl-CoA thiolase (Q12TB5; by sequence model)
- Shewanella frigidimarina (strain NCIMB 400): fadI, 3-ketoacyl-CoA thiolase (Q07ZP7; by sequence model); fadA, 3-ketoacyl-CoA thiolase (Q08A40; by sequence model)
- Shewanella halifaxensis (strain HAW-EB4): fadI, 3-ketoacyl-CoA thiolase (B0TL22; by sequence model)
- Shewanella loihica (strain ATCC BAA-1088 / PV-4): fadA, 3-ketoacyl-CoA thiolase (A3Q8U3; by sequence model); fadI, 3-ketoacyl-CoA thiolase (A3QFP4; by sequence model)
- Shewanella oneidensis (strain ATCC 700550 / JCM 31522 / CIP 106686 / LMG 19005 / NCIMB 14063 / MR-1): fadI, 3-ketoacyl-CoA thiolase (Q8ECP6; by sequence model); fadA, 3-ketoacyl-CoA thiolase (Q8EKS0; by sequence model)
- Shewanella pealeana (strain ATCC 700345 / ANG-SQ1): fadI, 3-ketoacyl-CoA thiolase (A8H5T2; by sequence model)
- Shewanella piezotolerans (strain WP3 / JCM 13877): fadI, 3-ketoacyl-CoA thiolase (B8CPY7; by sequence model)
- Shewanella putrefaciens (strain CN-32 / ATCC BAA-453): fadA, 3-ketoacyl-CoA thiolase (A4Y1B5; by sequence model); fadI, 3-ketoacyl-CoA thiolase (A4Y898; by sequence model)
- Shewanella sediminis (strain HAW-EB3): fadI, 3-ketoacyl-CoA thiolase (A8FTR6; by sequence model)
- Shewanella sp. (strain ANA-3): fadA, 3-ketoacyl-CoA thiolase (A0KR49; by sequence model); fadI, 3-ketoacyl-CoA thiolase (A0KV75; by sequence model)
- Shewanella sp. (strain MR-4): fadI, 3-ketoacyl-CoA thiolase (Q0HKD2; by sequence model); fadA, 3-ketoacyl-CoA thiolase (Q0HPB8; by sequence model)
- Shewanella sp. (strain MR-7): fadI, 3-ketoacyl-CoA thiolase (Q0HWN4; by sequence model); fadA, 3-ketoacyl-CoA thiolase (Q0I0T4; by sequence model)
- Shewanella sp. (strain W3-18-1): fadA, 3-ketoacyl-CoA thiolase (A1RDW3; by sequence model); fadI, 3-ketoacyl-CoA thiolase (A1RI91; by sequence model)
- Shewanella woodyi (strain ATCC 51908 / MS32): fadI, 3-ketoacyl-CoA thiolase (B1KKT1; by sequence model)
- Shigella boydii serotype 18 (strain CDC 3083-94 / BS512): fadI, 3-ketoacyl-CoA thiolase (B2TWV5; by sequence model)
- Shigella boydii serotype 4 (strain Sb227): fadA, 3-ketoacyl-CoA thiolase (Q31UE3; by sequence model); fadI, 3-ketoacyl-CoA thiolase (Q31YB6; by sequence model)
- Shigella dysenteriae serotype 1 (strain Sd197): fadA, 3-ketoacyl-CoA thiolase (Q32A20; by sequence model); fadI, 3-ketoacyl-CoA thiolase (Q32DJ3; by sequence model)
- Shigella flexneri: fadI, 3-ketoacyl-CoA thiolase (Q83K95; by sequence model); fadA, 3-ketoacyl-CoA thiolase (Q83PG2; by sequence model)
- Shigella flexneri serotype 5b (strain 8401): fadA, 3-ketoacyl-CoA thiolase (Q0SZ35; by sequence model); fadI, 3-ketoacyl-CoA thiolase (Q0T2E5; by sequence model)
- Shigella sonnei (strain Ss046): fadA, 3-ketoacyl-CoA thiolase (Q3YVC2; by sequence model); fadI, 3-ketoacyl-CoA thiolase (Q3YZM1; by sequence model)
- Stutzerimonas stutzeri (strain A1501) (Pseudomonas stutzeri): fadA, 3-ketoacyl-CoA thiolase (A4VKA4; by sequence model)
- Vibrio cholerae serotype O1 (strain ATCC 39315 / El Tor Inaba N16961): fadA, 3-ketoacyl-CoA thiolase (Q9KNI0; by sequence model); fadI, 3-ketoacyl-CoA thiolase (Q9KT59; by sequence model)
- Vibrio cholerae serotype O1 (strain ATCC 39541 / Classical Ogawa 395 / O395): fadI, 3-ketoacyl-CoA thiolase (A5F2P1; by sequence model); fadA, 3-ketoacyl-CoA thiolase (A5F464; by sequence model)
- Vibrio parahaemolyticus serotype O3:K6 (strain RIMD 2210633): fadI, 3-ketoacyl-CoA thiolase (Q87MM2; by sequence model); fadA, 3-ketoacyl-CoA thiolase (Q87TP0; by sequence model)
- Vibrio vulnificus (strain CMCP6): fadI, 3-ketoacyl-CoA thiolase (Q8DB48; by sequence model); fadA, 3-ketoacyl-CoA thiolase (Q8DDK5; by sequence model)
- Vibrio vulnificus (strain YJ016): fadI, 3-ketoacyl-CoA thiolase (Q7MIS4; by sequence model); fadA, 3-ketoacyl-CoA thiolase (Q7MQI0; by sequence model)
- Yarrowia lipolytica (strain CLIB 122 / E 150) (Yeast) (Candida lipolytica): POT1, 3-ketoacyl-CoA thiolase, peroxisomal (Q05493; by similarity)
- Yersinia enterocolitica serotype O:8 / biotype 1B (strain NCTC 13174 / 8081): fadA, 3-ketoacyl-CoA thiolase (A1JIG3; by sequence model); fadI, 3-ketoacyl-CoA thiolase (A1JK23; by sequence model)
- Yersinia pestis: fadA, 3-ketoacyl-CoA thiolase (Q8ZAM9; by sequence model); fadI, 3-ketoacyl-CoA thiolase (Q8ZD46; by sequence model)
- Yersinia pestis (strain Pestoides F): fadI, 3-ketoacyl-CoA thiolase (A4TM83; by sequence model); fadA, 3-ketoacyl-CoA thiolase (A4TR28; by sequence model)
- Yersinia pestis bv. Antiqua (strain Angola): fadI, 3-ketoacyl-CoA thiolase (A9R7W9; by sequence model)
- Yersinia pestis bv. Antiqua (strain Antiqua): fadA, 3-ketoacyl-CoA thiolase (Q1C2C3; by sequence model); fadI, 3-ketoacyl-CoA thiolase (Q1C659; by sequence model)
- Yersinia pestis bv. Antiqua (strain Nepal516): fadI, 3-ketoacyl-CoA thiolase (Q1CHK1; by sequence model); fadA, 3-ketoacyl-CoA thiolase (Q1CNA0; by sequence model)
- Yersinia pseudotuberculosis serotype I (strain IP32953): fadI, 3-ketoacyl-CoA thiolase (Q668V0; by sequence model); fadA, 3-ketoacyl-CoA thiolase (Q66FR9; by sequence model)
- Yersinia pseudotuberculosis serotype IB (strain PB1/+): fadI, 3-ketoacyl-CoA thiolase (B2K8J6; by sequence model)
- Yersinia pseudotuberculosis serotype O:1b (strain IP 31758): fadA, 3-ketoacyl-CoA thiolase (A7FDF1; by sequence model); fadI, 3-ketoacyl-CoA thiolase (A7FGK0; by sequence model)
- Yersinia pseudotuberculosis serotype O:3 (strain YPIII): fadI, 3-ketoacyl-CoA thiolase (B1JGG1; by sequence model)

Literature: PMID:19822655, PMID:13025466, PMID:25482540, PMID:13174544, PMID:19470242
